Sodium-driven chloride bicarbonate exchanger (gene SLC4A10, UniProt Q6U841, HMDBP03156, locus 2q23-q24); also called Solute carrier family 4 member 10

Organism: Homo sapiens
Type: transporter
Location: Cell membrane; Multi-pass membrane protein
General function: Involved in inorganic anion exchanger activity
Specific function: Electrogenic sodium/bicarbonate cotransporter in exchange for intracellular chloride. Plays an important role in regulating intracellular pH
Domains: Band_3_cyto; (PF07565), HCO3_cotransp (PF00955)

Associated metabolites:
Hydrogen carbonate; Chloride ion; Sodium

Gene Ontology:
Component: integral to membrane; intrinsic to membrane; membrane part; membrane; cell part
Function: inorganic anion exchanger activity; ion transmembrane transporter activity; substrate-specific transmembrane transporter activity; transmembrane transporter activity; anion transmembrane transporter activity; anion:anion antiporter activity; transporter activity
Process: anion transport; ion transport; transport; establishment of localization

References:
PMID 15815621, PMID 15489334, PMID 18669648, PMID 17974005, PMID 10993873